Category: Glycerol-3-phosphate acyltransferases
Organism: Homo sapiens
Source: HGNC, mainclass

Members (4):
1. GPAM, GPAT2, GPAT3, GPAT4